A KEGG ortholog group

Functional classification
* KEGG Orthology (KO) > Brite Hierarchies > Protein families: signaling and cellular processes > G protein-coupled receptors
* G protein-coupled receptors > Secretin receptor family > Others > Methuselah-like proteins (this ortholog)

The ortholog described above: G protein-coupled receptor Mth (Methuselah protein)
KEGG ortholog K04599
Symbol: MTH

Genes in model organisms
* Drosophila melanogaster (fruit fly): mthl6, mthl10, mthl9, mthl2, 2R:<10791459..>10793109 mthl13, mthl11, mthl15, mthl8, mthl14, 3R:<13353673..>13355413 mthl12, mthl1, mthl3, mthl4, mth, mthl5, 3L:complement(8178675..>8180514) mthl7

Cross-references
* TC: 9.A.14.14.1 9.A.14.14.2

References
* Lin YJ et al. Extended life-span and stress resistance in the Drosophila mutant methuselah. Science 282:943-6 (1998) PMID:9794765
